MNXR154339: Acyl-CoA dehydrogenase (16:1(7Z))

Reaction: (2E,7Z)-hexadecadienoyl-CoA + FADH2 = (7Z)-hexadecenoyl-CoA + FAD
Not balanced or not checked.
Compounds:
- (2E,7Z)-hexadecadienoyl-CoA (MNXM1093108; biggM:hd27coa)
- FADH2 (MNXM1105762; chebi:58307), C27H33N9O15P2, charge -2, SMILES CC1=CC2=C(C=C1C)N(C[C@H](O)[C@H](O)[C@H](O)COP(=O)([O-])OP(=O)([O-])OC[C@H]1O[C@@H](N3C=NC4=C3N=CN=C4N)[C@H](O)[C@@H]1O)C1=C(N2)C(=O)NC(=O)N1
- (7Z)-hexadecenoyl-CoA (MNXM1101255; chebi:87698), C37H60N7O17P3S, charge -4, SMILES CCCCCCCC/C=C\CCCCCC(=O)SCCNC(=O)CCNC(=O)[C@H](O)C(C)(C)COP(=O)([O-])OP(=O)([O-])OC[C@H]1O[C@@H](N2C=NC3=C2N=CN=C3N)[C@H](O)[C@@H]1OP(=O)([O-])[O-]
- FAD (MNXM1364149; chebi:57692), C27H33N9O15P2, charge 0, SMILES CC1=CC2=C(C=C1C)N(C[C@H](O)[C@H](O)[C@H](O)COP(=O)(O)OP(=O)(O)OC[C@H]1O[C@@H](N3C=NC4=C3N=CN=C4N)[C@H](O)[C@@H]1O)C1=NC(=O)NC(=O)C1=N2

The same reaction in each source database:
- BiGG ACOADH161_7Z_m (Acyl-CoA dehydrogenase (16:1(7Z))): Flavin adenine dinucleotide reduced + (2E,7Z)-hexadecadienoyl-CoA = Flavin adenine dinucleotide oxidized + (7Z)-hexadecenoyl-CoA
